Overview of UPR signaling pathway
Structure and Molecular Mechanism of ER Stress Signaling by the Unfolded Protein Response Signal Activator IRE1. Christopher J. Adams, et al. Front Mol Biosci. 2019;6:11. PMC6423427, F1

Overview of UPR signaling pathway. The UPR instigates a transcriptional and translational response to ER stress. The three UPR activator proteins, IRE1, PERK, and ATF6 give rise to three separate branches of the response, all of which aim to alleviate the burden of misfolded protein and to ensure successful ER protein homeostasis.

Text mining of the figure suggests these Homo sapiens genes: ATF6, XBP1, EIF2A, ATF4
